TMEM50B
Organism: Homo sapiens
Identifier: P56557
Protein name: Transmembrane protein 50B

Regulation collected from pathway and interaction resources:
1. AR (Androgen receptor) regulates transcription of TMEM50B [HTRIdb; PMID 20610535]
2. FOXP3 (Forkhead box protein P3) regulates transcription of TMEM50B [HTRIdb; PMID 20554955]

Intercellular roles and location: intracellular, transmembrane